RHEA:35007: D-fucose(in) = D-fucose(out)

Left side:
- D-fucose [D-fucopyranose] (inside): CHEBI:2179; formula C6H12O5, charge 0; SMILES C[C@H]1OC(O)[C@H](O)[C@@H](O)[C@H]1O
Right side:
- D-fucose [D-fucopyranose] (outside): CHEBI:2179; formula C6H12O5, charge 0; SMILES C[C@H]1OC(O)[C@H](O)[C@@H](O)[C@H]1O
Reaction SMILES (left to right): C[C@H]1OC(O)[C@H](O)[C@@H](O)[C@H]1O>>C[C@H]1OC(O)[C@H](O)[C@@H](O)[C@H]1O
Status: approved, transport across a membrane, chemically balanced.
